# SKP1
Organism: Homo sapiens

Complexes listed under this subunit:
SKP1, FBXO4 [PDB; PDB:3l2o]
SKP1, FBXO3 [PDB; PDB:9kbf]
SKP1, FBXO44 [PDB; PDB:3wso]
SKP1, FBXO22 [PDB; PDB:8s7e]
CCNF, SKP1, E2F1 [PDB; PDB:9cb3]
CKS1B, SKP1, SKP2 [PDB; PDB:2ass]
Skp1-Pam E3: MYCBP2, SKP1 [SIGNOR]
SKP1, FBXW7, DISC1 [PDB; PDB:5v4b]
SKP1 x2, FBXO31 x2 [PDB; PDB:5vzt]
IREB2, SKP1, FBXL5 [PDB; PDB:6vcd]
SKP1, KEAP1, FBXL17 [PDB; PDB:6w66]
SCF-FBW7: SKP1, CUL1, FBXW7 [SIGNOR]
SCF-FBXL3: SKP1, CUL1, FBXL3 [SPIKE]
BACH1 x2, SKP1, FBXO22 [PDB; PDB:8s7d]
SKP1, CUL1, KEAP1, FBXL17 [PDB; PDB:6wcq]
BACH1, SKP1, CUL1, FBXL17 [PDB; PDB:8ubt]
SKP1, BCORL1, KDM2B, PCGF1 [PDB; PDB:5jh5]
MYC, SKP1, FBXW7 [PDB; PDB:7t1z, PDB:7t1y]
RABGGTB, SKP1, PTAR1, FBXL2 [PDB; PDB:6o60]
CCND1 x2, SKP1 x2, FBXO31 x2 [PDB; PDB:5vzu]
BACH1 x2, SKP1, CUL1, FBXO22 [PDB; PDB:8ua6]
CTNNB1 x3, SKP1 x3, FBXW11 x3 [PDB; PDB:6wnx]
SKP1, FBXW7 [PDB; PDB:2ovp, PDB:2ovq, PDB:2ovr]
SCF(TBL1): TBL1X, APC, SKP1, SIAH1, PUF60 [SIGNOR]
Noncanonical PRC1: SKP1, BCOR, RNF2, PCGF1 [SIGNOR]
CBF3 complex: BRCA1, SKP1 [Compleat; PMID 10352012]
CDKN1B, CKS1B, SKP1, SKP2 [PDB; PDB:8byl, PDB:2ast]
SKP1 x8, SKP2 x8 [PDB; PDB:1fqv, PDB:1fs1, PDB:1fs2]
CCNA2, CDK2, CDKN1B x2, CKS1B, SKP1, SKP2 [PDB; PDB:8bya]
RAVE complex: SKP1, DMXL2, DMXL1 [Compleat; PMID 11283612]
CCNA2, CDK2, CDKN1B, CKS1B, SKP1, SKP2, CUL1 [PDB; PDB:7b5r]
SCF-FBX4-aLpha-B Crystallin: CRYAB, SKP1, CUL1, FBXO4 [SPIKE]
SCF-FBW2: SKP1, CUL1, FBXW2 [CORUM, Compleat, SIGNOR; PMID 15640526]
SKP1, RING1, BCORL1, BCOR, YAF2, RYBP, KDM2B, RNF2, PCGF1 [KEGG-MEDICUS]
SCF-SKP2: SKP1, SKP2, CUL1 [CORUM, Compleat, SIGNOR; PMID 12609982, 9736735]
SCF-betaTRCP: SKP1, CUL1, BTRC [CORUM, Compleat, SIGNOR, SPIKE; PMID 9990852]
Ubiquitin E3 ligase (FBXW11, SKP1, CUL1): SKP1, CUL1, FBXW11 [CORUM; PMID 15070733]
Ubiquitin E3 ligase (CUL1, FBXO10, SKP1): SKP1, CUL1, FBXO10 [CORUM; PMID 23431138]
CTNNB1, SKP1, BTRC [PDB; PDB:1p22, PDB:6m94, PDB:6m92, PDB:6m90, PDB:6m91, PDB:6m93]
Ubiquitin E3 ligase (Fbxo15, Cul1, Skp1a): SKP1, CUL1, FBXO15 [Compleat; PMID 12665572]
SCF-CDC4 complex: CDC34, SKP1, CUL1, CUL2, UBE2R2, FBXW7, SUGT1 [Compleat; PMID 10445024]
HT_DM_Cluster106: UBE2L6, SKP1, UBE2L3, NFIL3, FBXW11, BTRC, UBE2D4 [Compleat; PMID 22036573]
Ubiquitin E3 ligase (Fbxl20, Skp1, Cul1): SKP1, CUL1, FBXL20, FBXL2 [Compleat; PMID 17803915]
PFD-like: URI1, POLR2E, SKP1, SKP2, CUL1, UXT, PFDN2, RUVBL2, RUVBL1 [Compleat; PMID 14615539]
HT_DM_Cluster43: AMY2A, FBXO45, AMY1C x3, AMY2B, SKP1, CYCS, CUL1, RAI1 [Compleat; PMID 22036573]
Ubiquitin E3 ligase (CRY1, SKP1A, CUL1, FBXL3): SKP1, CUL1, CRY1, FBXL3 [CORUM, Compleat; PMID 17463251]
Ubiquitin E3 ligase (CRY2, SKP1A, CUL1, FBXL3): SKP1, CUL1, CRY2, FBXL3 [CORUM, Compleat; PMID 17463251]
Ubiquitin E3 ligase (NFKBIA, BTRC, CUL1, SKP1A): NFKBIA, SKP1, CUL1, BTRC [CORUM, Compleat; PMID 10644755]
Ubiquitin E3 ligase (SIAH1, SIP, SKP1A, TBL1X): TBL1X, SKP1, SIAH1, CACYBP [CORUM, Compleat; PMID 11389839]
Ubiquitin E3 ligase (NFKBIA, FBXW11, CUL1, SKP1A): NFKBIA, SKP1, CUL1, FBXW11 [CORUM, Compleat; PMID 10644755]
Ubiquitin E3 ligase (NFKBIA, FBXW11, BTRC, CUL1, SKP1A): NFKBIA, SKP1, CUL1, FBXW11, BTRC [Compleat; PMID 10644755]
Non-canonical FBXO45-MYCBP2-SKP1 E3 ubiquitin ligase complex: MYCBP2, FBXO45, SKP1 [ComplexPortal; PMID 29997255, 14755292, 15520277, 34445249]
URI complex (Unconventional prefoldin RPB5 Interactor): URI1, POLR2E, SKP1, SKP2, CUL1, PFDN2, STAP1, RUVBL2, RUVBL1 [CORUM, Compleat; PMID 14615539]
Non-canonical polycomb repressive complex 1.1, RING1-PCGF1-RYBP variant: SKP1, RING1, BCOR, RYBP, KDM2B, PCGF1 [ComplexPortal; PMID 22325352, 14755292, 27568929, 33202645, 34680880]
Non-canonical polycomb repressive complex 1.1, RING1-PCGF1-YAF2 variant: SKP1, RING1, BCOR, YAF2, KDM2B, PCGF1 [ComplexPortal; PMID 22325352, 14755292, 27568929, 33202645, 34680880]
Non-canonical polycomb repressive complex 1.1, RING2-PCGF1-YAF2 variant: SKP1, BCOR, YAF2, KDM2B, RNF2, PCGF1 [ComplexPortal; PMID 22325352, 14755292, 27568929, 33202645, 34680880; PDB:4HPM, PDB:5JH5]
Non-canonical polycomb repressive complex 1.1, RING2-PCGF1-RYBP variant: SKP1, BCORL1, RYBP, KDM2B, RNF2, PCGF1 [ComplexPortal; PMID 22325352, 14755292, 27568929, 33202645, 34680880; PDB:4HPM, PDB:3IXS, PDB:5JH5]
PcG protein complex: CBX4, CBX6, CBX7, CSNK2A2, YY1, BMI1, PCGF2, SKP1, CSNK2B, CSNK2A1, PHC1, RING1, CBX2, PCGF3, BCOR, PCGF5, PHC2, RYBP, PHC3, KDM2B, RNF2, PCGF1, PCGF6, CBX8, SCML2 [Compleat; PMID 16943429, 8521824]
TNF-alpha/NF-kappa B signaling complex (CHUK, BTRC, NFKB2, PPP6C, REL, CUL1, IKBKE, SAPS2, SAPS1, ANKRD28, RELA, SKP1): PPP6C, ANKRD28, CHUK, PPP6R2, SKP1, NFKB2, RELA, REL, CUL1, IKBKE, PPP6R1, BTRC [CORUM, Compleat; PMID 14743216]
TNF-alpha/NF-kappa B signaling complex 5: IKBKB, CHUK, POLR1G, POLR1A, NFKB1, MCC, LRPPRC, MTIF2, KPNA2, POLR2H, POLR2L, SKP1, NFKB2, RELA, REL, IQGAP2, CUL1, NFKBIB, PDCD2, POLR1E, POLR1B, RASAL2, FBXW11, Q9Y2S0, IKBKG [CORUM; PMID 14743216]
TNF-alpha/NF-kappa B signaling complex 5: IKBKB, CHUK, POLR1G, POLR1A, POLR1D, NFKB1, MCC, LRPPRC, MTIF2, KPNA2, POLR2H, POLR2L, SKP1, NFKB2, RELA, REL, IQGAP2, CUL1, NFKBIB, PDCD2, POLR1E, POLR1B, RASAL2, FBXW11, IKBKG [Compleat; PMID 14743216]